MNXR188031: aminopeptidase Y

Reaction: L-lysine (MNXM1364268) + H(+) (MNXM1) + N-Terminal amino acid (MNXM729030) = Peptide-with-N-terminal-Lysine (MNXM744281) + H2O (WATER)
Mass and charge balanced.
EC numbers: 3.4.11.15 (aminopeptidase Y)

The same reaction in each source database:
- ModelSEED rxn48488: H2O + Peptide-with-N-terminal-Lysine = L-Lysine + N-Terminal amino acid
